Heritability and family-based GWAS analyses of the N-acyl ethanolamine and ceramide plasma lipidome
Heritability and family-based GWAS analyses of the N-acyl ethanolamine and ceramide plasma lipidome. Kathryn A McGurk, et al. Hum Mol Genet. 2021 Mar 15;30(6):500-513. PMC8101358, F1

Schematic overview of the biosynthetic pathways for (A) N-acyl ethanolamines (NAEs) and (B) ceramides (CERs). (A) NAE species, including the endocannabinoid anandamide (AEA), are produced through four independent enzymatic pathways from the membrane phospholipid precursor (N-acyl phosphatidylethanolamine; NAPE). Fatty acid amide hydrolase (FAAH) degrades NAEs to free fatty acids (such as arachidonic acid for AEA) and ethanolamine. (B) CER species are biosynthesised via the enzyme serine palmitoyltransferase (SPTLC 1-3) that converts palmitoyl-CoA and L-serine to 3-keto dihydrosphingosine, in the rate-limiting step of the sphingolipid de novo pathway. The resulting dihydrosphingosine is coupled to various fatty acids via ceramide synthases (CERS) to generate dihydroceramides CER[NDS] that are further converted to CER[NS] via the enzyme delta 4-desaturase (DEGS1). Conversion of these pro-apoptotic CER[NS] species to sphingosine and sphingosine 1-phosphate, with roles in cell survival, degrades ceramides through reversible reactions. CER[NS] are also reversibly converted to sphingomyelin or further metabolized to ceramide 1-phosphate). Measured lipid species are in bold; genes encoding enzymes are in italics; genes identified through SNPs that associated at GWAS with circulating lipid levels are in red.

Automatic matches of the figure's words to Homo sapiens gene names (unchecked): PTPN22, GDE1, ABHD4, SEA, FAAH, SPTLC3, SPTLC1, SPTLC2, DEGS1, SGPP2, SGPP1
